Ppp4r4 (MGI:MGI:1921771)
Organism: Mus musculus
Type: Gene Ontology causal activity model

Annotated activities:
- Ppp4r4 acts causally upstream of or within blastocyst hatching [PMID 27869233]
- Ppp4r4 has protein binding; input Ppp4c [PMID 18715871]
- Ppp4r4 has protein phosphatase inhibitor activity [GO_REF:0000008]
- Ppp4r4 has protein phosphatase regulator activity [GO_REF:0000008]
- Ppp4r4 has protein serine/threonine phosphatase inhibitor activity [GO_REF:0000008]
Other statements:
- Ppp4r4 (located in cytoplasm) [GO_REF:0000008]